Reaction: H+ + NADPH + Corticosterone <-> NADP+ + 11beta,20alpha,21-Trihydroxy-4-pregnene-3-one (SABIO-RK)
MetaNetX Reaction: MNXR129895

Tetrahymena pyriformis: 20alpha-hydroxysteroid dehydrogenase (EC 1.1.1.149), P35430. Source: Purification and characterization of a novel dimeric 20 alpha-hydroxysteroid dehydrogenase from Tetrahymena pyriformis (PMID 8280099).
  - NADPH + Corticosterone + H+ => NADP+ + 11beta,20alpha,21-Trihydroxy-4-pregnene-3-one